RHEA:45484: pyruvate decarboxylase

Enzyme classification: EC 4.1.1.1, pyruvate decarboxylase
Equation: pyruvate + H(+) = acetaldehyde + CO2
Left side:
- pyruvate: CHEBI:15361; formula C3H3O3, charge -1; SMILES CC(=O)C(=O)[O-]
- H(+) [hydron]: CHEBI:15378; formula H, charge 1; SMILES [H+]
Right side:
- acetaldehyde: CHEBI:15343; formula C2H4O, charge 0; SMILES CC=O
- CO2 [carbon dioxide]: CHEBI:16526; formula CO2, charge 0; SMILES O=C=O
Reaction SMILES (left to right): CC(=O)C(=O)[O-].[H+]>>[H]C(C)=O.O=C=O
Status: approved, chemically balanced.
Gene Ontology function: GO:0004737 pyruvate decarboxylase activity
Cross-references: M-CSA M0215; MetaCyc RXN-6161; KEGG R00224
Specific form of: a 2-oxocarboxylate + H(+) = an aldehyde + CO2 (RHEA:11628)

Enzymes curated in Swiss-Prot (14 proteins, 11 organisms):
- Saccharomyces cerevisiae (strain ATCC 204508 / S288c) (Baker's yeast): PDC1, Pyruvate decarboxylase isozyme 1 (P06169; experimental; PMID:4687392); PDC5, Pyruvate decarboxylase isozyme 2 (P16467; experimental; PMID:2185016); PDC6, Pyruvate decarboxylase isozyme 3 (P26263; experimental; PMID:1744053)
- Aspergillus fumigatus (strain ATCC MYA-4609 / CBS 101355 / FGSC A1100 / Af293) (Neosartorya fumigata): pdcA, Pyruvate decarboxylase (Q4WXX9; by similarity)
- Aspergillus nidulans (strain FGSC A4 / ATCC 38163 / CBS 112.46 / NRRL 194 / M139) (Emericella nidulans): pdcA, Pyruvate decarboxylase (P87208; by similarity)
- Aspergillus oryzae (strain ATCC 42149 / RIB 40) (Yellow koji mold): pdcA, Pyruvate decarboxylase (Q2UKV4; by similarity)
- Aspergillus terreus (strain NIH 2624 / FGSC A1156): pdcA, Pyruvate decarboxylase (Q0CNV1; by similarity)
- Candida albicans (strain SC5314 / ATCC MYA-2876) (Yeast): PDC11, Pyruvate decarboxylase (P83779; by similarity)
- Candida glabrata (strain ATCC 2001 / BCRC 20586 / JCM 3761 / NBRC 0622 / NRRL Y-65 / CBS 138) (Yeast) (Nakaseomyces glabratus): PDC1, Pyruvate decarboxylase (Q6FJA3; by similarity)
- Hanseniaspora uvarum (Yeast) (Kloeckera apiculata): PDC, Pyruvate decarboxylase (P34734; by similarity)
- Kluyveromyces lactis (strain ATCC 8585 / CBS 2359 / DSM 70799 / NBRC 1267 / NRRL Y-1140 / WM37) (Yeast) (Candida sphaerica): PDC1, Pyruvate decarboxylase (Q12629; by similarity)
- Kluyveromyces marxianus (Yeast) (Candida kefyr): PDC1, Pyruvate decarboxylase (P33149; by similarity)
- Schizosaccharomyces pombe (strain 972 / ATCC 24843) (Fission yeast): SPAC3G9.11c, Putative pyruvate decarboxylase C3G9.11c (O42873; by similarity); SPAC13A11.06, Putative pyruvate decarboxylase C13A11.06 (Q09737; by similarity)

Literature: PMID:4687392, PMID:12980978
